Relations of Homo sapiens TMEM252 in Comparative Toxicogenomics Database, through Pathway Commons

TMEM252 is affected by 17beta-estradiol [PMID 31614463]; bazedoxifene [PMID 19914376]; bis(2-ethylhexyl) phthalate [PMID 31163220]; folic acid [PMID 21867686].